Tjp2: innate immunity interactions
Curated in InnateDB. Organism: Mus musculus.

- Eed interacts with Tjp2 (physical association). coimmunoprecipitation, stem cell, embryo, PMID 24457600; affinity chromatography technology, PMID 24457600